Possible Homo sapiens genes, matched automatically to the figure's text: ADCY4, ADCY10, ADCY8, ADCY2, TGIF2, ADCY7, ADCY6, ADCY1, ADCY9, TBP, TF, ADCY5, ADCY3

Caption: Multiple levels of regulation control stress-induced differentiation in Toxoplasma. The developmental transition from proliferating tachyzoites to encysted bradyzoites, which can be induced by cellular stress, is regulated by transcriptional (A) and post-transcriptional mechanisms (B). At least one response pathway that has been linked to stress-induced bradyzoite differentiation involves the eIF2 kinases, which lead to the phosphorylation of eIF2α in response to stress. In turn, this decreases general protein synthesis in favor of a select subset of mRNAs that may encode transcription factors (TF). Other post-transcriptional modes of regulation, such as RNA transport or splicing, may also be involved (not shown). While no transcription factor has been directly implicated in Toxoplasma developmental transitions, cis-elements have been identified in bradyzoite promoters (gray box). There is also evidence that epigenetic events, such as chromatin remodeling, are associated with gene expression changes that are required for bradyzoite differentiation. An example of histone acetylation (Ac), which activates gene expression, is shown (see ). It has yet to be determined if similar mechanisms of regulation occur in parasites that “spontaneously” differentiate, i.e. convert to bradyzoites without a stress application. TBP: TATA-binding protein.
Paper: Understanding mechanisms and the role of differentiation in pathogenesis of Toxoplasma gondii - A Review. William J Sullivan, et al. Mem Inst Oswaldo Cruz. ;104(2):155-161. PMC2902167, F1
Pathway figure: Multiple levels of regulation control stress-induced differentiation in Toxoplasma
